MNXR195618: sarcosine:electron-transfer flavoprotein oxidoreductase (demethylating)

Reaction: (6R)-5,10-methylene-5,6,7,8-tetrahydrofolate (MNXM1102150) + Reduced electron-transferring flavoprotein (MNXM162270) + glycine (MNXM29) = (6S)-5,6,7,8-tetrahydrofolate (MNXM1103936) + Electron-transferring flavoprotein (MNXM2228) + sarcosine (MNXM300)
Not balanced or not checked.
Compounds:
- (6R)-5,10-methylene-5,6,7,8-tetrahydrofolate (MNXM1102150; chebi:15636), C20H21N7O6, charge -2, SMILES NC1=NC2=C(C(=O)N1)N1CN(C3=CC=C(C(=O)N[C@@H](CCC(=O)[O-])C(=O)[O-])C=C3)C[C@H]1CN2
- Reduced electron-transferring flavoprotein (MNXM162270; keggC:C04570)
- glycine (MNXM29; chebi:57305), C2H5NO2, charge 0, SMILES [NH3+]CC(=O)[O-]
- (6S)-5,6,7,8-tetrahydrofolate (MNXM1103936; chebi:57453), C19H21N7O6, charge -2, SMILES NC1=NC2=C(N[C@@H](CNC3=CC=C(C(=O)N[C@@H](CCC(=O)[O-])C(=O)[O-])C=C3)CN2)C(=O)N1
- Electron-transferring flavoprotein (MNXM2228; keggC:C04253)
- sarcosine (MNXM300; chebi:57433), C3H7NO2, charge 0, SMILES C[NH2+]CC(=O)[O-]
EC numbers: 1.5.8.3 (sarcosine dehydrogenase)

The same reaction in each source database:
- KEGG R00611 (sarcosine:electron-transfer flavoprotein oxidoreductase (demethylating)): Sarcosine + Tetrahydrofolate + Electron-transferring flavoprotein <=> Glycine + 5,10-Methylenetetrahydrofolate + Reduced electron-transferring flavoprotein
